Rps6ka4: innate immunity interactions
Curated in InnateDB. Organism: Mus musculus.

- Eed physically associates with Rps6ka4 (physical association). coimmunoprecipitation, stem cell, embryo, PMID 24457600